Reaction: UDPglucuronate <-> CO2 + UDP-D-xylose (SABIO-RK)
Pathways: Amino sugar and nucleotide sugar metabolism; Biosynthesis of nucleotide sugars; Metabolic pathways; Starch and sucrose metabolism
KEGG Reaction: R01384
MetaNetX Reaction: MNXR146690
Rhea Reaction: 23919
MetaCyc Reaction: UDP-GLUCURONATE-DECARBOXYLASE-RXN

Arabidopsis thaliana: UDP-glucuronate decarboxylase (EC 4.1.1.35), UXS1 (Q8VZC0). Source: Biosynthesis of UDP-xylose. Cloning and characterization of a novel Arabidopsis gene family, UXS, encoding soluble and putative membrane-bound UDP-glucuronic acid decarboxylase isoforms (PMID 12481102).
  - UDPglucuronate => CO2 + UDP-D-xylose; cofactor NAD+; recombinant; pH 7.4, 30 °C; Km(UDPglucuronate) 0.00019 M, concentration(UDPglucuronate) 0 to 0.001 M, concentration(unknown compound) 0 to 0.2 mg/ml
Arabidopsis thaliana: UDP-glucuronate decarboxylase (EC 4.1.1.35), UXS3 (Q9FIE8). Source: Biosynthesis of UDP-xylose. Cloning and characterization of a novel Arabidopsis gene family, UXS, encoding soluble and putative membrane-bound UDP-glucuronic acid decarboxylase isoforms (PMID 12481102).
  - UDPglucuronate => UDP-D-xylose + CO2; cofactor NAD+; rate law Michaelis-Menten; recombinant; pH 7.4, 30 °C; concentration(unknown compound) 0 to 0.2 mg/ml, concentration(UDPglucuronate) 0.000125 to 0.004 M, Km(UDPglucuronate) 0.00051 M
Cryptococcus neoformans: UDP-glucuronate decarboxylase (EC 4.1.1.35), UXS1 (Q96V00). Source: Functional cloning and characterization of a UDP- glucuronic acid decarboxylase: the pathogenic fungus Cryptococcus neoformans elucidates UDP-xylose synthesis (PMID 11593010).
  - UDPglucuronate => CO2 + UDP-D-xylose; rate law Michaelis-Menten; recombinant; pH 7.4, 23 °C; Vmax 1.333e-05 mol s^-1 g^-1, Km(UDPglucuronate) 0.0007 M, concentration(unknown compound) 2 to 10 mg/ml, concentration(UDPglucuronate) 0 to 0.005 M
Lemna minor: carboxy-lyases (EC 4.1.1). Source: Uridine diphosphate D-glucuronic acid cyclase and uridine diphosphate D-glucuronic acid carboxy-lyase I from Lemna minor. Purification, characterization, and separation from uridine diphosphate D-glucuronic acid carboxy-lyase II (PMID 240327).
  - UDPglucuronate => CO2 + UDP-D-xylose; pH 7.7, 25 °C; concentration(UDPglucuronate) 0 to 0.0001044 M, Km(UDPglucuronate) 8.3e-06 M
Oryza sativa: UDP-glucuronate decarboxylase (EC 4.1.1.35), Os01g0315800 (Q75PK7). Source: Characterization of soluble and putative membrane-bound UDP-glucuronic acid decarboxylase (OsUXS) isoforms in rice (PMID 15488465).
  - UDPglucuronate => UDP-D-xylose + CO2; tissue seed; rate law Michaelis-Menten; recombinant; pH 6.5, 37 °C; kcat/Km(UDPglucuronate) 1.9e+04 M^-1 s^-1, kcat 0.16 s^-1, Km(UDPglucuronate) 8.6e-06 M, concentration(UDPglucuronate) 0 to 0.0001 M
  - UDPglucuronate => UDP-D-xylose + CO2; tissue seed; inhibited by NADP+
  - UDPglucuronate => CO2 + UDP-D-xylose; tissue seed; inhibited by UDP
  - UDPglucuronate => CO2 + UDP-D-xylose; tissue seed; inhibited by UTP
  - UDPglucuronate => UDP-D-xylose + CO2; tissue seed; inhibited by TDP
  - UDPglucuronate => UDP-D-xylose + CO2; tissue seed; inhibited by dTTP
Oryza sativa: UDP-glucuronate decarboxylase (EC 4.1.1.35), UXS-3 (Q8W3J0). Source: Characterization of soluble and putative membrane-bound UDP-glucuronic acid decarboxylase (OsUXS) isoforms in rice (PMID 15488465).
  - UDPglucuronate => UDP-D-xylose + CO2; tissue seed; rate law Michaelis-Menten; recombinant; pH 6.5, 37 °C; kcat 1.69 s^-1, concentration(UDPglucuronate) 0 to 0.0001 M, Km(UDPglucuronate) 5.1e-05 M, kcat/Km(UDPglucuronate) 3.3e+04 M^-1 s^-1
  - UDPglucuronate => UDP-D-xylose + CO2; tissue seed; inhibited by NADP+
  - UDPglucuronate => CO2 + UDP-D-xylose; tissue seed; inhibited by UDP
  - UDPglucuronate => CO2 + UDP-D-xylose; tissue seed; inhibited by UTP
  - UDPglucuronate => UDP-D-xylose + CO2; tissue seed; inhibited by TDP
  - UDPglucuronate => UDP-D-xylose + CO2; tissue seed; inhibited by dTTP
Triticum aestivum: UDP-glucuronate decarboxylase (EC 4.1.1.35). Source: Separation and allosteric properties of two forms of UDP-glucuronate carboxy-lyase (PMID 914860).
  - UDPglucuronate => UDP-D-xylose + CO2; tissue germ; rate law Michaelis-Menten; pH 7, 37 °C; concentration(UDPglucuronate) 7e-05 to 0.0008 M, Km(UDPglucuronate) 0.00018 M
  - UDPglucuronate => UDP-D-xylose + CO2; tissue germ; rate law Michaelis-Menten; pH 7, 37 °C; concentration(UDPglucuronate) 7e-05 to 0.0008 M, Km(UDPglucuronate) 0.00053 M
  - UDPglucuronate => UDP-D-xylose + CO2; tissue germ; rate law Inhibition; pH 7, 37 °C; Hill coefficient(UDPglucuronate) 2.5 to 3, concentration(UDP-D-xylose) 0 to 0.00035 M, concentration(UDPglucuronate) 0.00018 M
  - UDPglucuronate => UDP-D-xylose + CO2; tissue germ; rate law Inhibition; pH 7, 37 °C; Hill coefficient(UDPglucuronate) 2.5 to 3, concentration(UDP-D-xylose) 0 to 0.00035 M, concentration(UDPglucuronate) 0.00053 M
  - UDPglucuronate => CO2 + UDP-D-xylose; tissue germ; rate law Hill Cooperativity; pH 7, 37 °C; concentration(UDPglucuronate) 0 to 2e-05 M, Hill coefficient(UDPglucuronate) 2, S_half(UDPglucuronate) 7e-05 M
  - UDPglucuronate => UDP-D-xylose + CO2; tissue germ; rate law Hill Cooperativity; pH 7, 37 °C; Hill coefficient(UDPglucuronate) 2, concentration(UDPglucuronate) 0 to 2e-05 M, S_half(UDPglucuronate) 0.00019 M